MIR199A1: innate immunity interactions
Curated in InnateDB. Organism: Homo sapiens.

- IKBKB interacts with MIR199A1 (transcriptional regulation; MIR199A1 rna, IKBKB rna). enzymatic study, epithelial cell, ovary cancer cell line, PMID 18408758